Glucose (part 15 of 16)
Mus musculus, Comparative Toxicogenomics Database, MeSH D005947

- [[lard co-treated with Cholesterol co-treated with Glucose co-treated with Sucrose co-treated with Fructose] affects spermatogenesis] which results in decreased Leydig cell proliferation, in Leydig Cells (PMID 37615203)
- 2-(4-morpholinyl)-8-phenyl-4H-1-benzopyran-4-one inhibits the reaction [SMARCA4A protein inhibits the reaction [[Glucose affects lipid catabolic process] which results in increased abundance of Malondialdehyde]], in Podocytes, Cell Line, Transformed (PMID 33270355)
- cyclopamine inhibits the reaction [polydatin inhibits the reaction [[Oxygen deficiency co-treated with Glucose deficiency] results in increased lipid catabolic process]], in Kidney Tubules, Epithelial Cells, Cells, Cultured (PMID 27481074)
- cyclopamine promotes the reaction [[Oxygen deficiency co-treated with Glucose deficiency] results in increased lipid catabolic process], in Kidney Tubules, Epithelial Cells, Cells, Cultured (PMID 27481074)
- Glucose affects lipid catabolic process, in Podocytes, Cell Line, Transformed (PMID 33270355)
- [Glucose affects lipid catabolic process] which results in increased abundance of Malondialdehyde, in Podocytes, Cell Line, Transformed (PMID 33270355)
- NFE2L2 protein affects the reaction [SMARCA4A protein inhibits the reaction [[Glucose affects lipid catabolic process] which results in increased abundance of Malondialdehyde]], in Podocytes, Cell Line, Transformed (PMID 33270355)
- [Oxygen deficiency co-treated with Glucose deficiency] results in increased lipid catabolic process, in Kidney Tubules, Epithelial Cells, Cells, Cultured (PMID 27481074)
- polydatin inhibits the reaction [[Oxygen deficiency co-treated with Glucose deficiency] results in increased lipid catabolic process], in Kidney Tubules, Epithelial Cells, Cells, Cultured (PMID 27481074)
- SMARCA4A protein inhibits the reaction [[Glucose affects lipid catabolic process] which results in increased abundance of Malondialdehyde], in Podocytes, Cell Line, Transformed (PMID 33270355)
- Glucose promotes the reaction [Fatty Acids, Nonesterified results in increased lipid droplet formation], in Hepatocytes, Cell Line, Transformed (PMID 39059604)
- Glucose results in increased lipid droplet formation, in Hepatocytes, Cell Line, Transformed (PMID 39059604)
- jujuboside A inhibits the reaction [Glucose promotes the reaction [Fatty Acids, Nonesterified results in increased lipid droplet formation]], in Hepatocytes, Cell Line, Transformed (PMID 39059604)
- [lard co-treated with Cholesterol, Dietary co-treated with Dietary Sucrose co-treated with Fructose co-treated with Glucose] results in increased lipid droplet formation, in Kidney Tubules (PMID 37567420)
- MIR144 mRNA promotes the reaction [[Oxygen deficiency co-treated with Glucose deficiency] results in increased lipid oxidation], in Hippocampus, Neurons, Cell Line, Transformed (PMID 29457851)
- MIR144 mRNA promotes the reaction [[[Oxygen deficiency co-treated with Glucose deficiency] results in increased lipid oxidation] which results in increased abundance of Malondialdehyde], in Hippocampus, Neurons, Cell Line, Transformed (PMID 29457851)
- [Oxygen deficiency co-treated with Glucose deficiency] results in increased lipid oxidation, in Hippocampus, Neurons, Cell Line, Transformed (PMID 29457851)
- [[Oxygen deficiency co-treated with Glucose deficiency] results in increased lipid oxidation] which results in increased abundance of Malondialdehyde, in Hippocampus, Neurons, Cell Line, Transformed (PMID 29457851)
- [Glyphosate co-treated with 2,4-Dichlorophenoxyacetic Acid co-treated with lard co-treated with Cholesterol, Dietary co-treated with Dietary Sucrose co-treated with Fructose co-treated with Glucose] results in increased macrophage migration, in Kidney (PMID 37567420)
- [Herbicides co-treated with lard co-treated with Cholesterol, Dietary co-treated with Dietary Sucrose co-treated with Fructose co-treated with Glucose] results in increased macrophage migration, in Kidney (PMID 37567420)
- Glucose results in increased membrane depolarization, in Pancreas, Insulin-Secreting Cells, Cells, Cultured (PMID 28924161)
- 1-(3-((4-(2-fluorophenyl)piperazin-1-yl)methyl)-4-methoxyphenyl)-2,3,4,9-tetrahydro-1H-pyrido(3,4-b)indole-3-carboxylic acid inhibits the reaction [Glucose results in increased microtubule motor activity], in Coronary Vessels, Muscle Cells (PMID 24912985)
- Glucose results in increased microtubule motor activity, in Coronary Vessels, Muscle Cells (PMID 24912985)
- pyridoxal phosphate-6-azophenyl-2',4'-disulfonic acid inhibits the reaction [Glucose results in increased microtubule motor activity], in Coronary Vessels, Muscle Cells (PMID 24912985)
- [2,3,7,8-tetrachlorodibenzofuran affects modulation by symbiont of host process] which results in decreased abundance of Glucose, in Feces (PMID 25768209)
- Glucose results in increased monoatomic ion transport, in Islets of Langerhans, Mitochondria (PMID 10199125)
- [GPD2 mutant form co-treated with Aminooxyacetic Acid] inhibits the reaction [Glucose results in increased monoatomic ion transport], in Islets of Langerhans, Mitochondria (PMID 10199125)
- Glucose inhibits the reaction [Silicon Dioxide results in increased necrotic cell death], in Pulmonary Alveoli, Macrophages, Cells, Cultured (PMID 34170461)
- 3'-O-(4-benzoyl)benzoyladenosine 5'-triphosphate affects the reaction [Glucose results in increased negative regulation of alkaline phosphatase activity], in Bone and Bones, Cell Line (PMID 31702818)
- Glucose results in increased negative regulation of alkaline phosphatase activity, in Bone and Bones, Cell Line (PMID 31702818)
- P2RX7 protein affects the reaction [3'-O-(4-benzoyl)benzoyladenosine 5'-triphosphate affects the reaction [Glucose results in increased negative regulation of alkaline phosphatase activity]], in Bone and Bones, Cell Line (PMID 31702818)
- P2RX7 protein affects the reaction [Glucose results in increased negative regulation of alkaline phosphatase activity], in Bone and Bones, Cell Line (PMID 31702818)
- Eucalyptol inhibits the reaction [Glucose results in increased negative regulation of cell-matrix adhesion], in Podocytes, Cells, Cultured (PMID 31483951)
- Glucose results in increased negative regulation of cell-matrix adhesion, in Podocytes, Cells, Cultured (PMID 31483951)
- Glucose results in increased negative regulation of cell population proliferation, in Bone and Bones, Cell Line (PMID 31702818)
- MIR144 mRNA promotes the reaction [[Oxygen deficiency co-treated with Glucose deficiency] results in increased negative regulation of cell population proliferation], in Hippocampus, Neurons, Cell Line, Transformed (PMID 29457851)
- [Oxygen deficiency co-treated with Glucose deficiency] results in increased negative regulation of cell population proliferation, in Hippocampus, Neurons, Cell Line, Transformed (PMID 28675767, 29457851)
- SIRT7 protein inhibits the reaction [[Oxygen deficiency co-treated with Glucose deficiency] results in increased negative regulation of cell population proliferation], in Hippocampus, Neurons, Cell Line, Transformed (PMID 28675767)
- [Oxygen deficiency co-treated with Glucose deficiency] results in increased negative regulation of glutathione biosynthetic process, in Brain, Hippocampus, Neurons, Cell Line (PMID 39326406)
- [nimbolide results in increased negative regulation of glycolytic process] which results in increased abundance of Glucose, in Tumor Cells, Cultured (PMID 35199915)
- Glucose results in increased negative regulation of mitochondrial membrane potential, in Microglia, Cell Line (PMID 38334676)
- imeglimin inhibits the reaction [Glucose results in increased negative regulation of mitochondrial membrane potential], in Microglia, Cell Line (PMID 38334676)
- [atractylenolide III co-treated with Edaravone] inhibits the reaction [[Oxygen deficiency co-treated with Glucose deficiency] results in increased negative regulation of superoxide dismutase activity], in Brain, Hippocampus, Neurons, Cell Line (PMID 39326406)
- MIR144 mRNA promotes the reaction [[Oxygen deficiency co-treated with Glucose deficiency] results in increased negative regulation of superoxide dismutase activity], in Hippocampus, Neurons, Cell Line, Transformed (PMID 29457851)
- [Oxygen deficiency co-treated with Glucose deficiency] results in increased negative regulation of superoxide dismutase activity, in Hippocampus, Neurons, Cell Line, Transformed (PMID 29457851)
- [Oxygen deficiency co-treated with Glucose deficiency] results in increased negative regulation of superoxide dismutase activity, in Brain, Hippocampus, Neurons, Cell Line (PMID 39326406)
- Glucose affects nicotinamide metabolic process, in Islets of Langerhans (PMID 40638403)
- [Glucose affects nicotinamide metabolic process] which results in decreased abundance of Niacin, in Islets of Langerhans (PMID 40638403)
- [Glucose co-treated with imeglimin] affects nicotinamide metabolic process, in Islets of Langerhans (PMID 40638403)
- [[Glucose co-treated with imeglimin] affects nicotinamide metabolic process] which results in increased abundance of Niacinamide, in Islets of Langerhans (PMID 40638403)
- Glucose promotes the reaction [lipopolysaccharide, Escherichia coli O111 B4 results in increased nitric oxide biosynthetic process], in RAW 264.7 Cells (PMID 29753610)
- Silymarin inhibits the reaction [Glucose promotes the reaction [lipopolysaccharide, Escherichia coli O111 B4 results in increased nitric oxide biosynthetic process]], in RAW 264.7 Cells (PMID 29753610)
- Glucose inhibits the reaction [isoliquiritigenin results in increased nuclear fragmentation involved in apoptotic nuclear change], in Melanocytes, Cell Line, Tumor (PMID 11055382)
- Glucose affects nucleoside metabolic process, in Islets of Langerhans (PMID 40638403)
- [Glucose affects nucleoside metabolic process] which results in increased abundance of Guanosine, in Islets of Langerhans (PMID 40638403)
- Calcitriol inhibits the reaction [Glucose results in decreased ossification], in Skull, Osteoblasts, Cells, Cultured (PMID 33450223)
- Glucose results in decreased ossification, in Skull, Osteoblasts, Cells, Cultured (PMID 33450223)
- Glucose results in increased ossification, in Bone Marrow, Stem Cells, Cells, Cultured (PMID 38000455)
- Glucose affects peptide metabolic process, in Islets of Langerhans (PMID 40638403)
- [Glucose affects peptide metabolic process] which results in increased abundance of ophthalmic acid, in Islets of Langerhans (PMID 40638403)
- Glucose results in increased podocyte apoptotic process, in Podocytes, Cells, Cultured (PMID 17065336)
- INO 1001 inhibits the reaction [Glucose results in increased podocyte apoptotic process], in Podocytes, Cells, Cultured (PMID 17065336)
- N-(oxo-5,6-dihydrophenanthridin-2-yl)-N,N-dimethylacetamide hydrochloride inhibits the reaction [Glucose results in increased podocyte apoptotic process], in Podocytes, Cells, Cultured (PMID 17065336)
- Eucalyptol inhibits the reaction [Glucose results in increased positive regulation of actin cytoskeleton reorganization], in Podocytes, Cells, Cultured (PMID 31483951)
- Glucose results in increased positive regulation of actin cytoskeleton reorganization, in Podocytes, Cells, Cultured (PMID 31483951)
- Eucalyptol inhibits the reaction [Glucose results in increased positive regulation of actin filament depolymerization], in Podocytes, Cells, Cultured (PMID 31483951)
- Glucose results in increased positive regulation of actin filament depolymerization, in Podocytes, Cells, Cultured (PMID 31483951)
- acetovanillone inhibits the reaction [Glucose affects positive regulation of apoptotic process], in Brain, Microvessels, Endothelial Cells, Cell Line (PMID 23731528)
- atractylenolide III inhibits the reaction [[Oxygen deficiency co-treated with Glucose deficiency] results in increased positive regulation of apoptotic process], in Brain, Hippocampus, Neurons, Cell Line (PMID 39326406)
- Edaravone inhibits the reaction [[Oxygen deficiency co-treated with Glucose deficiency] results in increased positive regulation of apoptotic process], in Brain, Hippocampus, Neurons, Cell Line (PMID 39326406)
- Glucose affects positive regulation of apoptotic process, in Brain, Microvessels, Endothelial Cells, Cell Line (PMID 23731528)
- Glucose deficiency inhibits the reaction [Arsenic Trioxide results in increased positive regulation of apoptotic process], in Hepatocytes, Cell Line (PMID 29095437)
- [[Glucose results in decreased expression of MIR322] which results in increased expression of TRAF3 protein] which results in increased positive regulation of apoptotic process, in Neural Stem Cells (PMID 25516495)
- [Glucose results in increased phosphorylation of and results in increased activity of MAP3K5 protein] which results in increased positive regulation of apoptotic process, in Neural Stem Cells, Cells, Cultured (PMID 26660634)
- MIR144 mRNA promotes the reaction [[Oxygen deficiency co-treated with Glucose deficiency] results in increased positive regulation of apoptotic process], in Hippocampus, Neurons, Cell Line, Transformed (PMID 29457851)
- [MIR322 results in decreased expression of TRAF3 protein] inhibits the reaction [Glucose results in increased positive regulation of apoptotic process], in Neural Stem Cells (PMID 25516495)
- [Oxygen deficiency co-treated with Glucose deficiency] results in increased positive regulation of apoptotic process, in Myocardium (PMID 25488258)
- [Oxygen deficiency co-treated with Glucose deficiency] results in increased positive regulation of apoptotic process, in Hippocampus, Neurons, Cell Line, Transformed (PMID 29457851)
- [Oxygen deficiency co-treated with Glucose deficiency] results in increased positive regulation of apoptotic process, in Brain, Hippocampus, Neurons, Cell Line (PMID 39326406)
- Resveratrol inhibits the reaction [Glucose affects positive regulation of apoptotic process], in Brain, Microvessels, Endothelial Cells, Cell Line (PMID 23731528)
- Resveratrol inhibits the reaction [[Oxygen deficiency co-treated with Glucose deficiency] results in increased positive regulation of apoptotic process], in Myocardium (PMID 25488258)
- VDAC1 protein inhibits the reaction [Resveratrol inhibits the reaction [[Oxygen deficiency co-treated with Glucose deficiency] results in increased positive regulation of apoptotic process]], in Myocardium (PMID 25488258)
- VDAC1 protein promotes the reaction [[Oxygen deficiency co-treated with Glucose deficiency] results in increased positive regulation of apoptotic process], in Myocardium (PMID 25488258)
- Glucose results in decreased positive regulation of cell adhesion mediated by integrin, in Podocytes, Cell Line, Transformed (PMID 25503068)
- notoginsenoside R1 inhibits the reaction [Glucose results in decreased positive regulation of cell adhesion mediated by integrin], in Podocytes, Cell Line, Transformed (PMID 25503068)
- Amphibian Venoms inhibits the reaction [[Oxygen deficiency co-treated with Glucose deficiency] results in increased positive regulation of cell death], in Hippocampus (PMID 29174112)
- C3 promotes the reaction [[Oxygen deficiency co-treated with Glucose deficiency] results in increased positive regulation of cell death], in Cerebral Cortex, Neurons, Cells, Cultured (PMID 23199288)
- [Oxygen deficiency co-treated with Glucose deficiency] results in increased positive regulation of cell death, in Cerebral Cortex, Neurons, Cells, Cultured (PMID 23199288)
- [Oxygen deficiency co-treated with Glucose deficiency] results in increased positive regulation of cell death, in Hippocampus (PMID 29174112)
- Glucose results in decreased positive regulation of cell-matrix adhesion, in Podocytes, Cell Line, Transformed (PMID 25503068)
- notoginsenoside R1 inhibits the reaction [Glucose results in decreased positive regulation of cell-matrix adhesion], in Podocytes, Cell Line, Transformed (PMID 25503068)
- Glucose affects positive regulation of cell migration, in Muscle, Smooth, Vascular, Cells, Cultured (PMID 24659233)
- Resveratrol inhibits the reaction [Glucose affects positive regulation of cell migration], in Muscle, Smooth, Vascular, Cells, Cultured (PMID 24659233)
- 2-chloro-5-nitrobenzanilide inhibits the reaction [[gypenoside LXXV results in increased positive regulation of glucose import] which results in increased uptake of Glucose], in Brain (PMID 35192202)
- [apigenin-6,8-di-C-glycopyranoside results in increased positive regulation of glucose import] which results in increased uptake of Glucose, in Adipocytes, 3T3-L1 Cells (PMID 26014104)
- [gypenoside LXXV results in increased positive regulation of glucose import] which results in increased uptake of Glucose, in Brain (PMID 35192202, 36325883)
- [spinasterol results in increased positive regulation of glucose import] which results in increased uptake of Glucose, in Muscle, Skeletal, Cell Line (PMID 35270128)
- Aminooxyacetic Acid promotes the reaction [[Glucose results in increased positive regulation of glycolytic process] which results in increased abundance of Glyceraldehyde 3-Phosphate metabolite], in Liver, Hepatocytes, Cells, Cultured (PMID 31974165)
- [Glucose results in increased positive regulation of glycolytic process] which results in increased abundance of Glucose-6-Phosphate metabolite, in Liver, Hepatocytes, Cells, Cultured (PMID 31974165)
- Rotenone inhibits the reaction [Aminooxyacetic Acid promotes the reaction [[Glucose results in increased positive regulation of glycolytic process] which results in increased abundance of Glyceraldehyde 3-Phosphate metabolite]], in Liver, Hepatocytes, Cells, Cultured (PMID 31974165)
- Dicumarol inhibits the reaction [Glucose results in increased positive regulation of hydrogen peroxide biosynthetic process], in Islets of Langerhans, Cells, Cultured (PMID 27558805)
- diphenyleneiodonium inhibits the reaction [Glucose results in increased positive regulation of hydrogen peroxide biosynthetic process], in Islets of Langerhans, Cells, Cultured (PMID 27558805)
- Glucose results in increased positive regulation of hydrogen peroxide biosynthetic process, in Islets of Langerhans, Cells, Cultured (PMID 27558805)
- Dietary Fats promotes the reaction [LAMTOR5 gene mutant form inhibits the reaction [Glucose results in increased positive regulation of insulin secretion]], in Islets of Langerhans (PMID 29259128)
- Glucose results in increased positive regulation of insulin secretion, in Islets of Langerhans (PMID 29259128)
- LAMTOR5 gene mutant form inhibits the reaction [Glucose results in increased positive regulation of insulin secretion], in Islets of Langerhans (PMID 29259128)
- 6-chloro-2,3,4,9-tetrahydro-1H-carbazole-1-carboxamide inhibits the reaction [perfluorooctane sulfonic acid inhibits the reaction [Glucose results in increased positive regulation of insulin secretion involved in cellular response to glucose stimulus]], in Insulin-Secreting Cells, Cell Line (PMID 33689947)
- genipin inhibits the reaction [perfluorooctane sulfonic acid inhibits the reaction [Glucose results in increased positive regulation of insulin secretion involved in cellular response to glucose stimulus]], in Insulin-Secreting Cells, Cell Line (PMID 33689947)
- [imeglimin co-treated with Glucose] results in increased positive regulation of insulin secretion involved in cellular response to glucose stimulus, in Insulin-Secreting Cells (PMID 34588186)
- perfluorooctane sulfonic acid inhibits the reaction [Glucose results in increased positive regulation of insulin secretion involved in cellular response to glucose stimulus], in Insulin-Secreting Cells, Cell Line (PMID 33689947)
- atractylenolide III inhibits the reaction [[Oxygen deficiency co-treated with Glucose deficiency] results in increased positive regulation of lipid catabolic process], in Brain, Hippocampus, Neurons, Cell Line (PMID 39326406)
- Edaravone inhibits the reaction [[Oxygen deficiency co-treated with Glucose deficiency] results in increased positive regulation of lipid catabolic process], in Brain, Hippocampus, Neurons, Cell Line (PMID 39326406)
- [Oxygen deficiency co-treated with Glucose deficiency] results in increased positive regulation of lipid catabolic process, in Brain, Hippocampus, Neurons, Cell Line (PMID 39326406)
- [imeglimin co-treated with Glucose] results in increased positive regulation of mitochondrial ATP synthesis coupled electron transport, in Insulin-Secreting Cells, Mitochondria (PMID 34588186)
- [Oxygen deficiency co-treated with Glucose deficiency] results in increased positive regulation of mitochondrial membrane permeability, in Mitochondria, Heart (PMID 25488258)
- Resveratrol inhibits the reaction [[Oxygen deficiency co-treated with Glucose deficiency] results in increased positive regulation of mitochondrial membrane permeability], in Mitochondria, Heart (PMID 25488258)
- VDAC1 protein inhibits the reaction [Resveratrol inhibits the reaction [[Oxygen deficiency co-treated with Glucose deficiency] results in increased positive regulation of mitochondrial membrane permeability]], in Mitochondria, Heart (PMID 25488258)
- VDAC1 protein promotes the reaction [[Oxygen deficiency co-treated with Glucose deficiency] results in increased positive regulation of mitochondrial membrane permeability], in Mitochondria, Heart (PMID 25488258)
- acetovanillone inhibits the reaction [Glucose affects positive regulation of NAD(P)H oxidase activity], in Brain, Microvessels, Endothelial Cells, Cell Line (PMID 23731528)
- Glucose affects positive regulation of NAD(P)H oxidase activity, in Brain, Microvessels, Endothelial Cells, Cell Line (PMID 23731528)
- [Glucose results in increased expression of NOX1 protein] which affects positive regulation of NAD(P)H oxidase activity, in Brain, Microvessels, Endothelial Cells, Cell Line (PMID 23731528)
- Resveratrol inhibits the reaction [Glucose affects positive regulation of NAD(P)H oxidase activity], in Brain, Microvessels, Endothelial Cells, Cell Line (PMID 23731528)
- [Oxygen deficiency co-treated with Glucose deficiency] results in increased positive regulation of neuron death, in Hippocampus, Neurons, Cell Line, Transformed (PMID 28675767)
- SIRT7 protein inhibits the reaction [[Oxygen deficiency co-treated with Glucose deficiency] results in increased positive regulation of neuron death], in Hippocampus, Neurons, Cell Line, Transformed (PMID 28675767)
- Glucose affects positive regulation of NF-kappaB transcription factor activity, in Brain, Microvessels, Endothelial Cells, Cell Line (PMID 23731528)
- Resveratrol inhibits the reaction [Glucose affects positive regulation of NF-kappaB transcription factor activity], in Brain, Microvessels, Endothelial Cells, Cell Line (PMID 23731528)
- Acetylcysteine inhibits the reaction [Glucose results in increased positive regulation of NLRP3 inflammasome complex assembly], in Blood Vessels, Endothelial Cells, Cell Line, Tumor (PMID 27783111)
- Glucose results in increased positive regulation of NLRP3 inflammasome complex assembly, in Blood Vessels, Endothelial Cells, Cell Line, Tumor (PMID 27783111)
- [Glucose results in increased positive regulation of NLRP3 inflammasome complex assembly] which results in increased secretion of HMGB1 protein, in Blood Vessels, Endothelial Cells, Cell Line, Tumor (PMID 27783111)
- [Glucose results in increased positive regulation of superoxide anion generation] which results in increased positive regulation of NLRP3 inflammasome complex assembly, in Blood Vessels, Endothelial Cells, Cell Line, Tumor (PMID 27783111)
- [Glucose co-treated with S 4048 co-treated with Metformin] results in increased positive regulation of protein autophosphorylation, in Liver, Hepatocytes, Cells, Cultured (PMID 31974165)
- [[Glucose co-treated with S 4048] results in increased susceptibility to 4-hydroxy-3-(4-(2-hydroxyphenyl)phenyl)-6-oxo-7H-thieno(2,3-b)pyridine-5-carbonitrile] which results in increased positive regulation of protein autophosphorylation, in Liver, Hepatocytes, Cells, Cultured (PMID 31974165)
- MIR144 mRNA inhibits the reaction [[Oxygen deficiency co-treated with Glucose deficiency] results in increased positive regulation of protein import into nucleus], in Hippocampus, Neurons, Cell Line, Transformed (PMID 29457851)
- MIR144 mRNA inhibits the reaction [[[Oxygen deficiency co-treated with Glucose deficiency] results in increased positive regulation of protein import into nucleus] which affects the localization of NFE2L2 protein], in Hippocampus, Neurons, Cell Line, Transformed (PMID 29457851)
- [Oxygen deficiency co-treated with Glucose deficiency] results in increased positive regulation of protein import into nucleus, in Hippocampus, Neurons, Cell Line, Transformed (PMID 29457851)
- [[Oxygen deficiency co-treated with Glucose deficiency] results in increased positive regulation of protein import into nucleus] which affects the localization of NFE2L2 protein, in Hippocampus, Neurons, Cell Line, Transformed (PMID 29457851)
- acetovanillone inhibits the reaction [Glucose affects positive regulation of reactive oxygen species biosynthetic process], in Brain, Microvessels, Endothelial Cells, Cell Line (PMID 23731528)
- atractylenolide III inhibits the reaction [[Oxygen deficiency co-treated with Glucose deficiency] results in increased positive regulation of reactive oxygen species biosynthetic process], in Brain, Hippocampus, Neurons, Cell Line (PMID 39326406)
- Edaravone inhibits the reaction [[Oxygen deficiency co-treated with Glucose deficiency] results in increased positive regulation of reactive oxygen species biosynthetic process], in Brain, Hippocampus, Neurons, Cell Line (PMID 39326406)
- Glucose affects positive regulation of reactive oxygen species biosynthetic process, in Brain, Microvessels, Endothelial Cells, Cell Line (PMID 23731528)
- Glucose deficiency inhibits the reaction [Arsenic Trioxide results in increased positive regulation of reactive oxygen species biosynthetic process], in Hepatocytes, Cell Line (PMID 29095437)
- [Glucose results in increased expression of and results in increased activity of NOX1 protein] which affects positive regulation of reactive oxygen species biosynthetic process, in Brain, Microvessels, Endothelial Cells, Cell Line (PMID 23731528)
- MIR144 mRNA promotes the reaction [[Oxygen deficiency co-treated with Glucose deficiency] results in increased positive regulation of reactive oxygen species biosynthetic process], in Hippocampus, Neurons, Cell Line, Transformed (PMID 29457851)
- [Oligomycins co-treated with Deoxyglucose co-treated with Glucose deficiency] results in increased positive regulation of reactive oxygen species biosynthetic process, in Motor Neurons, Hybrid Cells (PMID 28085149)
- [Oxygen deficiency co-treated with Glucose deficiency] results in increased positive regulation of reactive oxygen species biosynthetic process, in Hippocampus, Neurons, Cell Line, Transformed (PMID 29457851)
- [Oxygen deficiency co-treated with Glucose deficiency] results in increased positive regulation of reactive oxygen species biosynthetic process, in Brain, Hippocampus, Neurons, Cell Line (PMID 39326406)
- Resveratrol inhibits the reaction [Glucose affects positive regulation of reactive oxygen species biosynthetic process], in Brain, Microvessels, Endothelial Cells, Cell Line (PMID 23731528)
- Resveratrol inhibits the reaction [[Glucose results in increased expression of and results in increased activity of NOX1 protein] which affects positive regulation of reactive oxygen species biosynthetic process], in Brain, Microvessels, Endothelial Cells, Cell Line (PMID 23731528)
- SOD1 protein inhibits the reaction [[Oligomycins co-treated with Deoxyglucose co-treated with Glucose deficiency] results in increased positive regulation of reactive oxygen species biosynthetic process], in Motor Neurons, Hybrid Cells (PMID 28085149)
- [Oxygen deficiency co-treated with Glucose deficiency] results in increased positive regulation of release of cytochrome c from mitochondria, in Mitochondria, Heart (PMID 25488258)
- Resveratrol inhibits the reaction [[Oxygen deficiency co-treated with Glucose deficiency] results in increased positive regulation of release of cytochrome c from mitochondria], in Mitochondria, Heart (PMID 25488258)
- VDAC1 protein inhibits the reaction [Resveratrol inhibits the reaction [[Oxygen deficiency co-treated with Glucose deficiency] results in increased positive regulation of release of cytochrome c from mitochondria]], in Mitochondria, Heart (PMID 25488258)
- VDAC1 protein promotes the reaction [[Oxygen deficiency co-treated with Glucose deficiency] results in increased positive regulation of release of cytochrome c from mitochondria], in Mitochondria, Heart (PMID 25488258)
- Acetylcysteine inhibits the reaction [Glucose results in increased positive regulation of superoxide anion generation], in Blood Vessels, Endothelial Cells, Cell Line, Tumor (PMID 27783111)
- Glucose results in increased positive regulation of superoxide anion generation, in Blood Vessels, Endothelial Cells, Cell Line, Tumor (PMID 27783111)
- Acetylcysteine inhibits the reaction [Glucose results in increased positive regulation of tight junction disassembly], in Blood Vessels, Endothelial Cells, Cell Line, Tumor (PMID 27783111)
- Glucose results in increased positive regulation of tight junction disassembly, in Blood Vessels, Endothelial Cells, Cell Line, Tumor (PMID 27783111)
